Pathway: 7,8-dihydroneopterin triphosphate biosynthesis
Organism: Clostridium novyi (strain NT)

Class: Cofactor biosynthesis

Sub-pathway: 7,8-dihydroneopterin triphosphate from GTP
Step 1 of 1: GTP cyclohydrolase 1, gene folE (NT01CX_0377), UniProt A0Q2L7, EC 3.5.4.16
  GTP + H2O = 7,8-dihydroneopterin 3'-triphosphate + formate + H(+) [RHEA:17473]
  Evidence for the pathway: by sequence model
